Curated chemical-gene interactions, Comparative Toxicogenomics Database
Organism: organism not stated

The compound results in decreased activity of protein:
- CYP3A4 (PMID 11959068)

Compound: Delavirdine (MeSH D020008)
